A compound

[Properties]
- Formula: C18H30O3
- Exact mass: 294.2195
- Mol weight: 294.43

[Pathways]
- alpha-Linolenic acid metabolism (map00592)

[Classification]
- Lipids > FA  Fatty acyls > FA02 Octadecanoids > FA0200 Other Octadecanoids

The compound described above: 9(S)-HOT
KEGG compound C16326
Also called: (9S)-(10E,12Z,15Z)-9-Hydroxyoctadecatri-10,12,15-enoic acid; 9(S)-HOTrE

[Cross-references]
- PubChem: 47205634
- LIPIDMAPS: LMFA02000024
- KNApSAcK: C00048303
- NIKKAJI: J761.732A
